Biomineralization associated alkaline phosphatase as a potential marker of bone metastasis in the patients with invasive breast cancer
Biomineralization associated alkaline phosphatase as a potential marker of bone metastasis in the patients with invasive breast cancer. Iftikhar Aslam Tayubi, et al. Saudi J Biol Sci. 2022 Aug;29(8):103340. PMC9234708, F3

(a) The Protein-Protein Interaction Network for the differentially expressed genes common in IDC and ILC. (b) The interaction network of target genes is visualized, where node color represents their expression logFC value in cancer samples. The nodes' color shows the expression intensity of each gene (red-downregulation, blue-upregulated genes) and edges represent the interaction between genes. (c) The bar graph showing the expression values of ALP genes in IDC and ILC samples. (d) The interaction attributes obtained from GeneMANIA, where ALP genes are highlighted in orange color, other target genes in grey and additional neighboring genes in black color nodes, color of edges represent interaction types, blue - co-expression, red - physical interactions, green - pathway sharing and yellow - shared protein domain. (e) The Biological Processes (blue), Molecular Functions (purple) and enriched pathways (green) association network are shown. Each group of ontology terms and pathways are represented with different colors based on their functional specificity. The small square nodes represent the target DEGs.

Text mining of the figure suggests these Homo sapiens genes: ALPI, ALPG, ALPL, ERAP1, LVRN, COL10A1, CAT, ENPEP, MRAP, PPARG, MRAP2, APOA4, FOLR3, RUNX2, HHIPL2, RUNX1, RUNX3, GCH1, BMP2, CD34, GPLD1
